Ortholog: xenotropic and polytropic retrovirus receptor 1
KEGG ortholog K24195
Symbol: XPR1, PHO1

## Diseases
* Familial idiopathic basal ganglia calcification (H01574)

## Functional classification
* KEGG Orthology (KO) > Brite Hierarchies > Protein families: signaling and cellular processes > Transporters
* Transporters > Other transporters > Electrochemical potential-driven transporters

## Genes in model organisms
* Homo sapiens (human): XPR1
* Mus musculus (house mouse): Xpr1
* Drosophila melanogaster (fruit fly): PXo, CG7536
* Caenorhabditis elegans (nematode): Y39A1A.22
* Saccharomyces cerevisiae (budding yeast): SYG1
* Arabidopsis thaliana (thale cress): PHO1;H1, PHO1
* Rattus norvegicus (rat): Xpr1
* Danio rerio (zebrafish): xpr1a, xpr1b
* Schizosaccharomyces pombe (fission yeast): spx2
* Oryza sativa japonica (Japanese rice): OsJ_08812, OsPHO1

## Cross-references
* GO: 0015114
* TC: 2.A.94.1

## References
* Yang YL et al. Receptors for polytropic and xenotropic mouse leukaemia viruses encoded by a single gene at Rmc1. Nat Genet 21:216-9 (1999) PMID:9988277
* Hamburger D et al. Identification and characterization of the Arabidopsis PHO1 gene involved in phosphate loading to the xylem. Plant Cell 14:889-902 (2002) doi:10.1105/tpc.000745
* Stefanovic A et al. Members of the PHO1 gene family show limited functional redundancy in phosphate transfer to the shoot, and are regulated by phosphate deficiency via distinct pathways. Plant J 50:982-94 (2007) doi:10.1111/j.1365-313X.2007.03108.x
